Curated chemical-gene interactions, Comparative Toxicogenomics Database
Organism: Danio rerio

The compound results in decreased expression of mRNA:
- mbpa (PMID 24262764)

Effects on cell and tissue processes:
- the compound results in decreased blood circulation, in Blood Vessels (PMID 24262764)

Compound: alpha-cyano-(3,4-dihydroxy)-N-benzylcinnamide (MeSH C095512)
